eicosanoyl-CoA + malonyl-CoA + H(+) = 3-oxodocosanoyl-CoA + CO2 + CoA
Rhea reaction RHEA:35327

Participants:
- eicosanoyl-CoA [icosanoyl-CoA(4−)]: CHEBI:57380; formula C41H70N7O17P3S, charge -4; SMILES CCCCCCCCCCCCCCCCCCCC(=O)SCCNC(=O)CCNC(=O)[C@H](O)C(C)(C)COP(=O)([O-])OP(=O)([O-])OC[C@H]1O[C@@H](n2cnc3c(N)ncnc32)[C@H](O)[C@@H]1OP(=O)([O-])[O-]
- malonyl-CoA [malonyl-CoA(5−)]: CHEBI:57384; formula C24H33N7O19P3S, charge -5; SMILES CC(C)(COP(=O)([O-])OP(=O)([O-])OC[C@H]1O[C@@H](n2cnc3c(N)ncnc32)[C@H](O)[C@@H]1OP(=O)([O-])[O-])[C@@H](O)C(=O)NCCC(=O)NCCSC(=O)CC(=O)[O-]
- H(+) [hydron]: CHEBI:15378; formula H, charge 1; SMILES [H+]
- 3-oxodocosanoyl-CoA [3-oxodocosanoyl-CoA(4−)]: CHEBI:71451; formula C43H72N7O18P3S, charge -4; SMILES CCCCCCCCCCCCCCCCCCCC(=O)CC(=O)SCCNC(=O)CCNC(=O)[C@H](O)C(C)(C)COP(=O)([O-])OP(=O)([O-])OC[C@H]1O[C@@H](n2cnc3c(N)ncnc32)[C@H](O)[C@@H]1OP(=O)([O-])[O-]
- CO2 [carbon dioxide]: CHEBI:16526; formula CO2, charge 0; SMILES O=C=O
- CoA [coenzyme A(4−)]: CHEBI:57287; formula C21H32N7O16P3S, charge -4; SMILES CC(C)(COP(=O)([O-])OP(=O)([O-])OC[C@H]1O[C@@H](n2cnc3c(N)ncnc32)[C@H](O)[C@@H]1OP(=O)([O-])[O-])[C@@H](O)C(=O)NCCC(=O)NCCS
Reaction SMILES (left to right): CCCCCCCCCCCCCCCCCCCC(=O)SCCNC(=O)CCNC(=O)[C@H](O)C(C)(C)COP(=O)([O-])OP(=O)([O-])OC[C@H]1O[C@@H](N2C=NC3=C2N=CN=C3N)[C@H](O)[C@@H]1OP(=O)([O-])[O-].CC(C)(COP(=O)([O-])OP(=O)([O-])OC[C@H]1O[C@@H](N2C=NC3=C2N=CN=C3N)[C@H](O)[C@@H]1OP(=O)([O-])[O-])[C@@H](O)C(=O)NCCC(=O)NCCSC(=O)CC(=O)[O-].[H+]>>CCCCCCCCCCCCCCCCCCCC(=O)CC(=O)SCCNC(=O)CCNC(=O)[C@H](O)C(C)(C)COP(=O)([O-])OP(=O)([O-])OC[C@H]1O[C@@H](N2C=NC3=C2N=CN=C3N)[C@H](O)[C@@H]1OP(=O)([O-])[O-].O=C=O.CC(C)(COP(=O)([O-])OP(=O)([O-])OC[C@H]1O[C@@H](N2C=NC3=C2N=CN=C3N)[C@H](O)[C@@H]1OP(=O)([O-])[O-])[C@@H](O)C(=O)NCCC(=O)NCCS
Status: approved, chemically balanced.
Cross-references: Reactome R-HSA-548815.4
Specific form of: a long-chain fatty acyl-CoA + malonyl-CoA + H(+) = a long-chain 3-oxo-fatty acyl-CoA + CO2 + CoA (RHEA:87635)

Enzymes curated in Swiss-Prot (10 proteins, 5 organisms):
- Homo sapiens (Human): ELOVL7, Very long chain fatty acid elongase 7 (A1L3X0; physiological direction left-to-right; experimental; PMID:20937905, PMID:21959040); ELOVL1, Very long chain fatty acid elongase 1 (Q9BW60; physiological direction left-to-right; experimental; PMID:19575253, PMID:20937905); ELOVL3, Very long chain fatty acid elongase 3 (Q9HB03; physiological direction left-to-right; experimental; PMID:19575253, PMID:20937905)
- Mus musculus (Mouse): Elovl3, Very long chain fatty acid elongase 3 (O35949; physiological direction left-to-right; by similarity); Elovl7, Very long chain fatty acid elongase 7 (Q9D2Y9; physiological direction left-to-right; by similarity); Elovl1, Very long chain fatty acid elongase 1 (Q9JLJ5; physiological direction left-to-right; experimental; PMID:20937905, PMID:23689133)
- Saccharomyces cerevisiae (strain ATCC 204508 / S288c) (Baker's yeast): ELO2, Fatty acid elongase 2 (P25358; physiological direction left-to-right; experimental; PMID:17719544); ELO3, Fatty acid elongase 3 (P40319; physiological direction left-to-right; experimental; PMID:17719544)
- Bos taurus (Bovine): ELOVL7, Very long chain fatty acid elongase 7 (A0JNC4; physiological direction left-to-right; by similarity)
- Rattus norvegicus (Rat): Elovl7, Very long chain fatty acid elongase 7 (D4ADY9; physiological direction left-to-right; by similarity)

Literature: PMID:23689133, PMID:19575253, PMID:20937905
